HNRNPA0: innate immunity interactions
Curated in InnateDB. Organism: Homo sapiens.

- EEB physically associates with HNRNPA0 (physical association). anti bait coimmunoprecipitation, epithelial cell, prostate gland, PMID 24457600
- RNF2 (RING1B) physically associates with HNRNPA0 (physical association). anti bait coimmunoprecipitation, epithelial cell, prostate gland, PMID 24457600